The nuclear factor-erythroid 2-related factor 2 (NRF2) signaling pathway
Regulation of Wound Healing by the NRF2 Transcription Factor—More Than Cytoprotection. Paul Hiebert, et al. Int J Mol Sci. 2019 Aug;20(16):3856. PMC6720615, F1

The nuclear factor-erythroid 2-related factor 2 (NRF2) signaling pathway. NRF2 strongly binds to its cytoplasmic inhibitor Kelch-like ECH-associated protein 1 (KEAP1) under homeostatic conditions and only low levels of NRF2 are present in the nucleus. In response to reactive oxygen species (ROS) and/or electrophiles, the NRF2-KEAP1 interaction is weakened and newly formed NRF2 accumulates in the nucleus. Here, NRF2 dimerizes with small musculoaponeurotic fibrosarcoma (MAF) proteins and binds to antioxidant response elements (AREs) in the promoters or enhancers of its target genes, of which many encode ROS detoxifying enzymes and other antioxidant proteins, thereby initiating a cytoprotective response.
